Curated chemical-gene interactions, Comparative Toxicogenomics Database (part 1 of 2)
Organism: Rattus norvegicus

The compound results in decreased expression of mRNA:
- Aamdc, Aasdh, Aatk, Abca1, Abca8, Abca8a, Abcc8, Abcd2, Abcg3, Abcg3l1, Abcg3l2, Abcg4, Abcg5, Abhd5, Abi3bp, Ablim2, Abtb1, Acaca, Acad11, Acbd4, Acbd5, Ackr4, Acoxl, Acsm3, Acvr1, Acvr1c, Adam1a, Adam22, Adam33, Adam34l, Adam4, Adamts12, Adamts18, Adamtsl1, Adamtsl4, Adamtsl5, Adar, Adat2, Coq8a, Adck5, Adcy7, Adh1c, Adh6a, Adipoq, Adnp, Adrb2, Adrb3, Adss1, Afmid, Ager, Ago4, Agpat2, Agt, Aifm2, Aig1, Ak8, Akap10, Akap11, Akap17a, Akap17b, Akap5, Akap7, Akap8l, Akr1c19, Akr1c8, Akr1e2, Alcam, Aldh1a3, Aldh3a1, Aldob, Aldoc, Alkbh1, Alkbh7, Alox15, Alpk1, Als2, Amh, Amn1, Ang, Ang2, Angptl6, Ank2, Ankra2, Ankrd10, Ankrd16, Ankrd27, Ankrd34a, Ankrd37, Ankrd42, Anks1a, Anks3, Ankzf1, Antxr2, Aoc3, Ap4m1, Ap5b1, Apbb1, Apbb3, Apip, Aplp1, Apoc1, Apoe, Apom, Appl2, Ar, Arap2, Arfgap2, Arfgef1, Arhgap1, Arhgap10, Arhgap32, Arhgap35, Arhgap36, Arhgef11, Arhgef12, Arhgef38, Arid4a, Arid4b, Arih2, Ark2c, Arl13b, Arl4d, Armc10, Armc8, Armcx2, Armcx6, Arnt2, Arrdc1, Arrdc3, Art3, Asb1, Asb13, Asb15, Asb5, Asxl1, Atf2, Atf4, Atf5, Atf7ip, Atg14, Atg16l2, Atn1, Atp13a2, Atp1a2, Atp2c1, Atp6v0e2, Atrip, Aurkc, Avil, Axin2 (PMID 30047161)
- B3galt1, B3gat1, Bambi, Barx2, Baz2b, Bbs10, Bbs2, Bbs4, Bbs5, Bbs9, Bcdin3d, Bcl11b, Bcl2, Bcl9, Bcorl1, Bend5, Best2, Bhlhe22, Bhmt, Bicd1, Bles03, Bmp4, Bmp5, Bnip3l, Bola1, Bphl, Bpifb2, Brpf1, Bsn, Btf3, Btg1, C1qtnf1, C1qtnf4, C4bpb, C5, C6, Cables1, Cacnb1, Cacnb4, Cacng2, Cadm1, Cage1, Calca, Calml4, Camta1, Capn1, Capn13, Capn2, Capns2, Capsl, Ca11, Ca14, Ca5a, Carf, Dnai7, Casc3, Golm2, Casp12, Casp2, Cbfa2t2, Cbll1, Cbx6, Cbx7, Cby3, Cc2d1a, Cc2d2a, Ccar1, Ccdc112, Ccdc125, Ccdc136, Ccdc141, Ccdc142, Ccdc17, Ccdc170, Ccdc171, Cfap210, Ccdc181, Ccdc28a, Ccdc30, Ccdc62, Ccdc71l, Ccdc88a, Ccl24, Ccl25, Ccl27, Ccni, Ccnl1, Ccnl2, Ccnt2, Ccr6, Ccr9, Ccsap, Cct8l2, Scart1, Cd200, Cd2ap, Cd44, Cd47, Cd9, Cdc14b, Cdh23, Cdh24, Cdh4, Cdip1, Cdkl1, Cdx1, Cdyl2, Ceacam16, Ceacam20, Ceacam9, Cela2a, Celf2, Celf3, Celf4, Cenpv, Cep19, Cep290, Cep95, Cers6, Cert1, Cfap100, Cfc1, Chat, Chd2, Chd8, Chdh, Chek2, Chgb, Chi3l1, Chkb, Chmp4b, Cib2, Cidea, Cimap1b, Cirsr, Cish, Cited1, Cited2, Ciz1, Clasrp, Clca2, Clcf1, Clcnkb, Cldn1, Cldn9, Clec12b, Clk1, Clk2, Clk3, Clk4 (PMID 30047161)
- Clock, Clu, Cmtm5, Cngb1, Cnksr1, Cnot2, Cnst, Cntn3, Cntrl, Coch, Col11a2, Col4a3, Col4a5, Col7a1, Col9a2, Cops2, Cops7b, Coro6, Coro7, Cox8b, Cpap, Cpe, Cpeb1, Cpeb4, Cped1, Cplx2, Cpne8, Cpne9, Cpsf4, Cpt1b, Cpvl, Cpz, Crabp1, Crbn, Crcp, Crebl2, Crebrf, Crisp1, Crtap, Crxos1, Csn1s2b, Csnk1g1, Csnk2a2, Csrnp3, Cst3, Cst6, Ctbp2, Ctf1, Ctnnal1, Ctnnd1, Ctxn3, Cul9, Cx3cr1, Cxadrl1, Cxcl14, Cxcl2, Cxcl3, Cyb5r2, Cym, Cyp27a1, Cyp2ab1, Cyp2b2, Cyp2c23, Cyp2c6, Cyp2j3, Cyp2r1, Cyp4b1, Cyp4f18, Cytip, Dalrd3, Dapk1, Dapl1, Dazl, Dbp, Dcaf4, Dcdc2a, Dclre1c, Dcn, Dctn4, Dcx, Ddhd2, Ddx17, Ddx20, Ddx47, Ddx5, Dear, Def8, Defb1, Defb25, Defb51, Dennd6a, Gsdme, Dgat2, Dhrsx, Dhx34, Dlg3, Dlk2, Dll3, Dmrtc1a, Dmtn, Dmxl2, Dnaaf1, Dnah10, Dnah11, Dnajb13, Dnajc28, Dnajc4, Dnase1l3, Dnd1, Dner, Dock7, Dpep1, Dpf2, Dppa3l1, Dpyd, Dpysl2, Dqx1, Drgx, Drosha, Dscam, Dst, Dstyk, Dtwd1, Dtx1, Dydc2, Dzank1, E2f8, Ech1, Edar, Edc4, Eef1a1, Eef2, Eef2k, Eepd1, Efemp1, Efnb3, Egfl6, Egfr, Egln1, Ehbp1, Ehmt2, Eif1, Eif2s3, Eif4a2, Elavl2, Elavl3, Elavl4, Elf1, Elk4, Ell (PMID 30047161)
- Elmod3, Emc1, Eml4, Eml5, Emx2, Enc1, Enkd1, Eno2, Enpp2, Enpp5, Ep300, Epb41l4a, Epc2, Epdr1, Epha4, Ephx2, Epm2aip1, Epn1, Eppin, Eps8l1, Eps8l2, Erc2, Ercc6l2, Ereg, Ern1, Etaa1, Etl4, Evpl, Exoc6b, Extl1, Extl3, Ezh1, Fa2h, Fabp3, Fah, Eeig2, Fam110b, Fam117b, Fam124a, Fam13b, Fam151b, Nalf1, Fam161a, Fam161b, Fam184a, Tasor, Atosa, Fam227a, Fam227b, Fam25a, Shld2, Fam3a, Ripor2, Dipk1b, Fam8a1, Fance, Farp2, Fasn, Fastkd3, Faxdc2, Fbxl20, Fbxl22, Fbxl4, Fbxo3, Fbxo44, Fbxo46, Fcgbpl1, Ferd3l, Fez1, Ffar4, Fgf12, Fgfr1, Fggy, Fhdc1, Fktn, Flrt3, Fmo1, Fmo2, Fmod, Fn3k, Fnbp1l, Fnbp4, Foxa2, Foxb1, Foxc1, Foxj2, Foxn3, Foxp1, Frem2, Frmd1, Frmd6, Frrs1l, Frs2, Fry, Fryl, Fstl4, Fut1, Fuz, C1h19orf48, Fxyd1, Fxyd3, Fxyd7, Fyttd1, Gabarapl1, Gabarapl2, Gabbr1, Gabbr2, Gabrb1, Gad1, Gadd45a, Galr2, Galt, Ganc, Gap43, Garin5a, Gas2, Drc4, Castor1, Gbe1, Gcfc2, Gcgr, Gckr, Gdap1, Gdap1l1, Gdf10, Gdf11, Gemin2, Gemin8, Gfra1, Gfra4, Gga3, Ghr, Ghrh, Gimap9, Gldn, Gli4, Glipr1l2, Glra2, Gmeb2, Gna14, Golph3l, Gopc, Gpatch8, Gpbp1, Gpbp1l1, Gpc4, Gpr146, Gpr155, Gpr19, Gpr62 (PMID 30047161)
- Gpr68, Gprasp1, Gprasp2, Gprin3, Gramd1a, Gramd1c, Gramd2a, Grem2, Grin3a, Grip1, Grk4, Grk5, Gse1, Gstm2, Gstm5, Gstm7, Qtman, Gtf2i, Gtf2ird1, Gtf2ird2, Gtf3c1, Gtpbp6, Gtsf1, Gypa, H1f0, H2ac25, H2bc27, Hadh, Hapln3, Hapln4, Haus8, Hdac10, Hdac11, Hdac5, Herc1, Herc4, Hes6, Hgfac, Hic2, Hinfp, Hipk4, Hmg20a, Homer1, Hoxa9, Hoxb7, Hpcal1, Hps4, Hr, Plaat1, Hs3st3a1, Hs3st6, Hsd17b1, Hspb6, Htr2b, Htr3a, Htr5b, Hycc2, Iah1, Iffo1, Ifi44, Ifnar2, Ift122, Ift46, Ift70b, Igf1r, Igf2, Igflr1, Iglon5, Igsf10, Elp1, Il11ra1, Il15, Il18r1, Il1r2, Il4r, Il5, Ildr1, Impact, Ina, Inha, Ino80b, Inpp5k, Ins1, Invs, Ip6k1, Ip6k2, Ipcef1, Iqcb1, Iqcf2, Irak2, Irak3, Irf3, Irs4, Irx1, Irx2, Irx5, Isl1, Itga2b, Itgb4, Itgb5, Itgb6, Itgb8, Jade1, Jag1, Jak2, Jmjd6, Jph1, Jph3, Jrkl, Kank2, Kansl1, Kbtbd3, Kbtbd4, Kcna1, Kcnab1, Kcnb1, Kcnc3, Kcnd2, Kcne2, Kcng3, Kcnh1, Kcnh7, Kcnj14, Kcnj3, Kcnj9, Kcnk12, Kcnk3, Kcnmb2, Kctd1, Kctd14, Kctd4, Kdm3a, Kdm4a, Kdm5b, Kdm6b, Kel, Khdc1b, Khk, Kidins220, Kif1b, Kifc2, Kifc3, Kin, Klc4, Klf13, Klf9, Klhdc1, Klhdc8b, Klhdc9, Klhl14 (PMID 30047161)
- Klhl22, Klhl24, Klhl26, Klhl32, Klra1, Kmt2a, Kmt2c, Kmt2e, Krabd3, Krt14, Krt15, Krt24, Krt25, L3hypdh, L3mbtl3, Lama3, Lamb2, Lcat, Lcn12, Lcor, Ldb1, Lenep, Leng1, Leng8, Letmd1, Lgals7, Lhfpl5, Lifr, Lima1, Lime1, Lims2, Lin28a, Lipg, Lmnb1, Lnpep, Lnx1, Lonrf2, Lpar2, Adgrl3, Lpin1, Lpin3, Lrch1, Lrif1, Lrp1, Lrp11, Lrp2, Lrp3, Lrrc34, Lrrc45, Lrrc51, Lrrc61, Lrrk1, Lrrtm4, Lsamp, Ltbp1, Ltbp4, Ltn1, Luc7l2, Luc7l3, Lypd3, Lypd6, Lztr1, Mab21l2, Maf1, Magix, Man1a1, Man2a2, Map1lc3b, Map2k6, Map3k12, Map3k13, Map3k2, Map3k5, Mapk1ip1, Mapk1ip1l, Mapk8ip3, Mapt, Masp1, Mast1, Mau2, Mavs, Mbd1, Mbd4, Mbd6, Mbnl1, Mbnl2, Mboat2, Mbtd1, Mcmdc2, Mecp2, Med12, Med31, Meis1, Meis2, Mepce, Metap1, Eef1akmt2, Mettl17, Mettl3, Mettl8, Mettl9, Mex3a, Mfap2, Mfhas1, Mga, Mib2, Mical2, Mier3, Mindy3, Mipol1, Mixl1, Mks1, Mllt6, Mlxipl, Mme, Mmrn1, Mnx1, Mob2, Mon1b, Morn1, Morn4, Mppe1, Mpzl2, Mrgprb4, Mro, Mroh7, Mrpl10, Mrpl9, Ms4a10, Msantd2, Msl2, Msl3l2, Mslnl, Mss51, Mt2, Mta1, Mthfr, Mtif2, Mtmr11, Mtss1, Mturn, Mtus2, Muc1, Mup4, Mup5, Mx1, Mx2, Mxi1, Mxra8, Mycl (PMID 30047161)
- Mycn, Mylip, Myo3b, Mysm1, Mzf1, Naaladl2, Nacc2, Nadk2, Nagpa, Nags, Nap1l3, Nap1l5, Narf, Nat8b, Nat8l, Nbeal1, Nbl1, Ncam1, Ncoa6, Ncor1, Ndn, Ndor1, Ndrg4, Ndufab1, Nebl, Nedd4l, Nek5, Nek8, Nepn, Neu3, Neurod1, Neurod2, Neurog2, Nfat5, Nfatc3, Nfe2l3, Nfia, Nfkbil1, Nfrkb, Nfx1, Ngdn, Ngrn, Nhej1, Nicn1, Nid2, Nipbl, Nipsnap1, Nkain3, Nkx2-6, Nlrx1, Nme7, Nmral1, Nmu, Noxa1, Npff, Nphs1, Npm1, Npr2, Nprl2, Nr0b2, Nr1d2, Nr2c1, Nr3c2, Nr4a3, Nrbf2, Nrbp2, Nrcam, Nrf1, Nrg1, Nrxn1, Nt5m, Ntrk1, Ntrk2, Nub1, Nudt12, Nudt15, Nudt16, Nudt2, Nudt6, Nxf1, Nxpe4, Oas1b, Obp3, Ocrl, Ogfr, Ogt, Omd, Onecut1, Onecut2, Ooep, Opn4, Orc2, Osbpl6, Otor, Otos, Otud7b, Otx2, Oxa1l, P2rx3, P2ry1, P4ha1, P4htm, Pabpc1, Pabpc4l, Pacsin3, Padi4, Paip2, Paip2b, Palm, Pam, Pamr1, Paqr6, Pard6a, Parm1, Parp11, Parp6, Parp8, Pax3, Pbx2, Pcbp2, Pcdh7, Pcdhac2, Pcdhb21, Pcdhga2, Pcdhga7, Pced1a, Pcgf1, Pck1, Pcm1, Pcnx4, Pcolce2, Pcp4l1, Pcsk1, Pcsk1n, Pcsk2, Pdc, Pde12, Pde4a, Pde7a, Pdlim2, Pdrg1, Pdzd2, Pdzrn3, Pebp4, Pex19, Pfdn5, Pfkm, Phc1, Phf1, Phf11b (PMID 30047161)
- Phf12, Phf14, Phf7, Phkb, Phlda2, Phldb3, Phyhip, Pi4kb, Pigl, Pigx, Pik3ca, Pik3ip1, Pik3r1, Pim1, Pink1, Pipox, Pkhd1l1, Pkn1, Pkp2, Pla2g10, Pla2g15, Plaat3, Plag1, Plau, Plcb4, Plch2, Plcl2, Plcxd3, Pld3, Plekha7, Plekhb1, Plekhn1, Pln, Plod2, Plscr1, Pm20d2, Pms2, Pnn, Pnoc, Pnpla7, Pnpla8, Pnrc1, Podxl2, Polk, Polr3gl, Polrmt, Pomgnt2, Pon3, Por, Porcn, Pot1b, Pou6f1, Plpp3, Ppargc1b, Ppfibp2, Ppip5k2, Ppm1f, Ppm1k, Ppp1r14c, Ppp1r1a, Ppp1r3c, Ppp1r9a, Ppp2r3a, Ppp3ca, Ppp4r2, Prdm10, Prdm2, Prdm4, Prdm5, Prf1, Prkab2, Prkacb, Prkd2, Prkra, Prkrip1, Prl8a7, Prl8a9, Prlr, Prm1, Prob1, Proca1, Prodh1, Prp2l1, Prpf18, Prpf6, Prr14l, Prr19, Prr22, Prrt1, Prss30, Prss41, Prss47, Prune1, Prune2, Ptbp2, Ptch1, Ptpn21, Ptprn, Ptprn2, Ptprq, Ptprr, Pttg1ip, Pum1, Pura, Purg, Pwwp2a, Pwwp2b, Pxmp2, Qars1, Qser1, Qsox1, R3hcc1l, R3hdm2, R3hdm4, Rab11fip2, Rab3b, Rab40b, Rab6a, Rab9a, Rabgap1l, Rad50, Rad52, Rad9b, Raet1l, Rai1, Ralbp1, Ralgapa1, Rap2b, Rapgef3, Rapgef6, Rarb, Rasa4, Rassf2, Raver2, Rb1cc1, Rbbp9, Rbl2, Rbm15, Rbm20, Rbm24, Rbm39, Rbm5, Rbp4, Rbpj, Rbpjl, Rd3, Reck, Reep1, Reep2, Reln (PMID 30047161)
- Rep15, Rere, Rerg, Resp18, Rev3l, Rftn2, Rfx5, Rfx7, Rfxank, Rgma, Rgs11, Rgs9, Rhbdl1, Rhebl1, Rhobtb2, Rhof, Rhoh, Rictor, Rilp, Rilpl1, Rimbp2, Rims2, Rin2, Ripk1, Ripk4, Rmnd1, Rnase4, Rnf113a2, Rnf125, Rnf138, Rnf14, Rnf185, Rnf215, Rnf31, Rnf41, Rnf8, Rp9, Rpl34, Rpp25l, Rprd1a, Rprm, Rps13, Rps23, Rps25, Rps6kb2, Rras2, Rrp7a, Rspo1, Rspo3, Rspry1, Rsrc2, RT1-M4, Rtn1, Rtn2, Rtn4r, Rtp3, Rundc3a, Runx1t1, Rwdd3, Rxfp3, Rxra, S100a1, S100pbp, Safb, Safb2, Sag, Sall1, Sall2, Samd15, Sap25, Satb1, Scaf8, Scai, Scaper, Scara5, Scd, Scd4, Scg2, Scg3, Scg5, Scgn, Scnn1g, Scrt1, Scx, Sec14l3, Sec16b, Sec23a, Sec31a, Sel1l3, Selenbp1, Sema4b, Sema4f, Senp6, Senp7, Senp8, Serpinb6a, Serpinb6b, Serpinb9, Serpinf1, Serpini1, Sert1, Sesn2, Setdb1, Sez6, Sftpd, Sfxn2, Sgca, Sgcg, Rskr, Sgsm1, Sgtb, Sh2b1, Sh3yl1, Shd, Shisa7, Shmt1, Siglec1, Sirpb2, Sirt2, Sirt3, Six4, Skap1, Slain1, Slbp, Slc10a1, Slc12a1, Slc12a5, Slc17a5, Slc18a1, Slc18a2, Slc1a3, Slc1a7, Slc22a23, Slc24a2, Slc24a3, Slc25a14, Slc25a23, Slc25a36, Slc25a36l1, Slc25a38, Slc27a2, Slc29a4, Slc2a4, Slc35a5, Slc35f2, Slc35g3, Slc38a4, Slc38a5, Slc38a6, Slc39a14 (PMID 30047161)
- Slc44a3, Slc4a11, Slc4a4, Slc51a, Slc5a2, Slc6a16, Slc6a17, Slc7a12, Slc7a13, Slc7a14, Slc7a3, Slc8a1, Slc9a5, Slco2b1, Slco5a1, Slco6d1, Slit2, Slitrk3, Slitrk6, Slmap, Slx1b, Smad2, Smad9, Smarca1, Smarca2, Smarcd2, Smco3, Ppp4r3b, Smg6, Smim3, Sms, Snap25, Snapc4, Sned1, Snrpn, Snta1, Sntb1, Snurf, Snx16, Snx24, Snx27, Snx33, Sobp, Socs2, Mtcl1, Sox2, Sox4, Sp1, Sp2, Sp4, Spag1, Spag11b, Spast, Spata20, Spata6, Spata7, Spdya, Sphkap, Spink14, Spink6, Spock2, Spon1, Spopl, Spred1, Spry2, Sptbn1, Sptbn4, Srd5a2, Srek1, Srpk3, Srpx, Srrm2, Ssbp2, Ssbp4, Ssh1, Ssh3, Sspn, Sstr2, Sstr4, St18, St8sia3, Stag1, Stambp, Stat5a, Stfa2l3, Stmn3, Stox2, Stra6, Sts, Stx16, Stxbp3, Stxbp6, Styxl1, Sugt1, Sult1a1, Sun1, Sun2, Supt5h, Surf1, Surf2, Swt1, Sycp2, Syk, Syndig1l, Syne2, Synrg, Syp, Syt17, Syt4, Szt2, Tbxt, Tada3, Taf1d, Tango2, Taok1, Tas2r120, Tas2r129, Tasp1, Tatdn3, Tbc1d17, Tbc1d2, Tbx3, Tbx6, Tcea3, Tceal1, Tcp11l2, Dynlt2b, Tdh, Tekt2, Tenm3, Tesc, Tet1, Tet2, Tex10, Tex9, Tfap2a, Tfap2b, Tfap4, Tfcp2, Tfdp2, Tff1, Tfpt, Tg, Tgds, Tgfb2, Tgfbi, Thap3, Thnsl2, Thra, Thrsp (PMID 30047161)
- Thsd7a, Thumpd2, Tia1, Timd2, Timeless, Timp2, Tlcd3b, Tlr12, Tm2d1, Tm4sf4, Tmc5, Tmcc3, Slc9d1, Tmem106b, Tmem116, Tmem131, Tmem145, Tmem161a, Tmem163, Tmem169, Tmem17, Tmem174, Tmem178b, Tmem179, Tmem216, Tmem229b, Tmem25, Tmem260, Tmem39b, Tmem45b, Tmem47, Tmem59l, Tmem86b, Tmem87a, Tmod2, Tmprss9, Tmt1a, Tnfrsf13b, Tnfrsf21, Tnfrsf25, Tnfsf12, Tnk1, Tnk2, Tnr, Tnrc6b, Tns4, Tnxa-ps1, Tom1l2, Top1, Tor1aip1, Tp53inp1, Tp73, Tpcn2, Tpst1, Traf6, Tram1, Tram1l1, Trh, Trib1, Trim34, Trim35, Trim39, Trim41, Trip10, Trmt1, Trmt10c, Tyw2, Trmt13, Trnt1, Trpc1, Trpm6, Trpm7, Trpv5, Tsc22d2, Tspan1, Tspan4, Tspo, Tspyl5, Ttc12, Ttc3, Ttc33, Ttc7a, Ttf1, Ttll1, Ttll3, Tubg2, Txnl4b, Tysnd1, U2surp, Ube2e2, Ube2o, Ube4b, Ubn2, Ubr2, Ubxn6, Ucp1, Ucp3, Ugcg, Unc119, Uncx, Unkl, Upf2, Usf1, Usp28, Usp29, Usp3, Usp51, Usp54, Utf1, Uvrag, Uvssa, Vamp1, Vamp8, Veph1, Vipr1, Vipr2, Vmo1, Vom2r16, Vom2r18, Vom2r32, Vom2r41, Vom2r55, Vom2r65, Vom2r67, Vom2r68, Vom2r72, Vom2r75, Vpreb3, Vps13a, Vps37a, Vps37d, Vwa7, Wdr54, Wdsub1, Wdtc1, Wfikkn1, Whr1, Wif1, Wipf3, Wnk2, Wnt16, Wnt2, Wnt6, Wwc2, Wwox, Xdh, Xkr6, Xpa, Xpo4, Xpo7 (PMID 30047161)
- Xrra1, Xylt2, Yjefn3, Ypel2, Ypel3, Ypel5, Ythdf1, Ptgr3, Map3k20, Zbed3, Zbed4, Zbtb10, Zbtb11, Zbtb17, Zbtb20, Zbtb37, Zbtb44, Zbtb45, Zbtb48, Zbtb49, Zbtb8a, Zbtb9, Zc3h3, Zc3h4, Zc3h6, Zc3h7b, Zc3h8, Zcchc3, Zcchc7, Zdhhc1, Zdhhc5, Zfp110, Zfp14, Zfp142, Zfp143, Zfp148, Zfp157, Zfp277, Zfp28, Zfp280c, Zfp280d, Zfp296, Zfp317, Zfp322a, Zfp35, Zfp352, Zfp354a, Zfp354c, Zfp37, Zfp385d, Zfp386, Zfp39, Zfp394, Zfp398, Zfp40, Zfp422, Zfp426, Zfp428, Zfp455, Zfp458, Zfp46, Zfp462, Zfp467, Zfp496, Zfp524, Zfp53, Zfp532, Zfp536, Zfp566, Zfp579, Zfp580, Zfp606, Zfp608, Zfp61, Zfp618, Zfp638, Zfp654, Zfp68, Zfp691, Zfp692, Zfp710, Zfp775, Zfp786, Zfp827, Zfp846, Zfp867, Zfp870, Zfp874b, Zfp879, Zfp94, Zfp949, Zfp951, Zfp955a, Zfp958, Zfr, Zfr2, Zfyve21, Zhx1, Zhx2, Zic4, Zkscan3, Zmat1, Zmiz2, Zmym3, Zmym4, Zmym6, Znfx1, Znrf2, Zpbp2, Zscan12, Zscan2, Zscan30, Zswim5, Zzz3 (PMID 30047161)
- Abcd3, Acot2, Adgrl3, Ahnak, Akr1c8, Alyref, Apod, Arhgap39, Auts2, B3gat3, Birc6, C1h15orf40, Ccn1, Cemip2, Chd7, Cirbp, Cisd2, Cwf19l1, Dcaf6, Ddn, Dhx36, Dnajb12, Drg1, Dusp6, Dusp7, Eid1, Fastk, Fnip1, Fscn1, Gcnt1, Gdpd5, Ggact, Gltp, Golga1, Gpc3, Gpr37l1, Gstt2, Hmgb1, Ibsp, Id2, Inka2, Ints7, Jund, Lmo2, Lpar4, Lrtm2, Lyzl4, Mag, Mal, Marcks, Mbp, Mcm4, Me2, Med19, Megf8, Mobp, Mylk, Naa50, Ndel1, Ndufa10, Nectin1, Nek1, Nemf, Nfe2l1, Nfxl1, Nfyb, Nsmce3, Otub1, Padi2, Paip1, Pank1, Pecam1, Plagl1, Plp1, Pogz, Ppm1a, Ppm1h, Prkaca, Prkag2, Prps1l3, Psd, Pthlh, Ptx3, Qng1, Qrich1, Qtrt2, Rabl3, Ralb, Rbbp4, Rbx1, Rnf6, Rtn3, Rxrb, Samd4b, Sema4d, Sf3a1, Slc2a12, Slc39a1, Slc44a1, Slc5a7, Slf2, Sncg, Snx8, Sox8, Sox9, Stk11, Stk4, Stt3a, Tes, Tmem268, Tmem33, Tmem38b, Tmtc3, Tob1, Traf3, Usp25, Usp46, Uxs1, Vkorc1l1, Vtcn1, Wtap, Ythdf2, Zfp367, Zfp703 (PMID 38685447)
- Agr2, Amelx, Arl10, Bet1l, Bmp6, Brd2, Cdk14, Clint1, Dbt, Dmrt2, Dsc1, Flt3, Gata3, Gja5, Ldhal6b, Lonp1, Lrfn5, Mcpt8l2, Pbsn, Rad23b, Reps1, Six1, Tektl1, Wnk1, Yipf3 (PMID 22504374)
- Gjb6, Hopx, Itih3, Mog, Pvalb (PMID 34757178)
- Iyd (PMID 30814441)
- Mid1 (PMID 25539664)

The compound results in increased expression of mRNA:
- Aaas, Aar2, Abcc4, Abce1, Abcf2, Abhd10, Abhd11, Abhd16a, Abi3, Abracl, Acad9, Acadl, Acer2, Acer3, Aco1, Acp5, Actb, Actg1, Actg2, Actl6a, Actn1, Actr2, Acy1, Ada, Adamts1, Adamts10, Adamts7, Adamts9, Adamtsl2, Adarb1, Adcy4, Ado, Adora2b, Adpgk, Adra1d, Adrm1, Aebp1, Afap1l2, Afg3l1, Agpat5, Ahcyl2, Aida, Aif1, Ak2, Ak6, Akap14, Akirin1, Akr7a3, Alas1, Aldh16a1, Aldh1l2, Aldh5a1, Aldh7a1, Aldh9a1, Alg1, Alg5, Alg6, Amdhd2, Anapc10, Angpt2, Ankrd13a, Ankrd40, Ankrd9, Ano1, Anp32b, Anxa1, Ap1s1, Ap1s2, Ap2a1, Ap2s1, Ap3s1, Apeh, Apex1, Api5, Apobec3, Apold1, Apoo, Aqp1, Aqp11, Aqp5, Aqr, Areg, Arfrp1, Arhgap25, Arhgap28, Arhgdib, Arhgef7, Arl6ip1, Arnt2, Arpc1b, Arpc2, Arpc3, Arpc5l, Arsb, Asf1b, Atf3, Atic, Atp1a1, Atp1b3, Atp2a2, Atp2b2, Atp5f1a, Atp5f1c, Atp5f1e, Atp5me, Atp5mc1, Atp5mc3, Atp5mf, Atp5mg, Atp5mk, Atp5pb, Atp5pd, Atp5pf, Atp5po, Atp6ap1, Atp6ap2, Atp6v0b, Atp6v0e1, Atp6v1e1, Atp6v1h, Atpaf2, Atxn10, Aurkaip1, Azi2, Azin1, B3gnt2, B4galt1, Baalc, Banf2, Bard1, Batf3, Bcap29, Bckdhb, Bcl6b, Bcr, Bet1, Bicd2, Birc5, Bnip2, Bola3, Bop1, Bri3bp, Brip1, Brms1l, Btbd10, Btd, Btg3, Bub1b, Bub3, Bud31 (PMID 30047161)
- Bzw1, C1qa, C1qb, C1qbp, C1qtnf3, C1qtnf5, C2cd2, C2cd4b, Calm1, Calm2, Calr, Calu, Capg, Capns1, Capza1, Capza2, Capzb, Casp3, Casp7, Cav1, Cbr1, Cbx5, Cbx8, Ccdc124, Cfap45, Ccdc47, Ccnd1, Ccnd3, Ccne1, Ccny, Ccnyl1, Noct, Cct8, Cd151, Cd276, Cd300le, Cd68, Cd81, Cd93, Cdc20, Cdc25a, Cdc42, Cdc42ep1, Cdc6, Cdca2, Cdca3, Cdk2ap1, Cdk2ap2, Cdkn1a, Cdr2, Cebpd, Cenpa, Cenpl, Cenpm, Cenpn, Cenpq, Cenpu, Cep55, Cep72, Cep76, Cerk, Cetn2, Cfl1, Chaf1a, Chaf1b, Chchd1, Chchd2, Chd1l, Chek1, Chid1, Chmp3, Chpf2, Chst1, Chst14, Chst2, Chsy1, Chtf18, Cib1, Cilp, Cinp, Cisd2, Ckap2l, Ckap4, Cklf, Ckmt1, Cks2, Clcn3, Clcn4, Clec10a, Clec11a, Clic1, Cln5, Cln8, Clpb, Clrn2, Cltc, Cmtr1, Cndp2, Cnih4, Cnn2, Col11a1, Col12a1, Col16a1, Col18a1, Col4a2, Col5a3, Col6a2, Commd1, Commd10, Commd7, Comtd1, Copa, Copb2, Copg1, Cops3, Cops5, Coq10b, Coq3, Coq7, Coro1c, Coro2b, Coro7, Cox16, Cox17, Cox5b, Cox6a1, Cox6b2, Cox7a2, Cox7b, Cox8a, Crat, Crb3, Creb3l2, Creld2, Crlf1, Cry1, Crym, Cse1l, Csn1s1, Cspg4, Csrnp1, Ctbs, Cthrc1, Ctla2a, Ctnnb1, Ctps1, Ctsh, Cttn, Cuedc2, Cux2 (PMID 30047161)
- Cxcr4, Cyb561d2, Cyc1, Cycs, Cyp20a1, Cyp51, Ccn1, Dab2, Dab2ip, Dad1, Dagla, Dazap2, Dbn1, Dbnl, Dcaf13, Dchs1, Dclk3, Dctd, Dcun1d5, Ddx1, Ddx21, Ddx39a, Decr1, Defb11, Dennd2d, Depdc1, Dera, Dhfr, Dhodh, Dhps, Dlg5, Dll1, Dlst, Dlx5, Dnaja2, Dnaja4, Dnajb11, Dnajc16, Dnajc19, Dnajc5, Dnajc8, Dnph1, Doc2a, Doc2b, Dok4, Dot1l, Dph1, Dph3, Dph6, Dpm1, Dpm3, Dram1, Dscc1, Dstn, Dtymk, Dusp1, Dusp16, Dusp2, Dusp6, Dync1i1, Dynll1, Dysf, E2f1, E2f3, Eaf1, Ece1, Ecsit, Edf1, Ednra, Efhd2, Egr4, Ehd1, Ehd4, Eid2, Eif2b2, Eif2b3, Eif2s1, Eif2s2, Eif4a1, Eif4a3, Eif4e, Eif4e2, Eif4g2, Eif5a, Elf3, Elf5, Eln, Elovl2, Elp5, Eme2, Emg1, Emid1, Emp1, Emx1, Eng, Eno1, Entpd3, Entpd5, Epb41l2, Epn3, Erap1, Ergic1, Erh, Erlin1, Erp29, Erp44, Esam, Esco2, Espl1, Esrra, Etf1, Etv3, Eva1a, Ext1, F2r, F2rl1, Fabp5, Fadd, Fads1, Fam120b, Niban1, Retreg1, Fam167b, Gask1b, Dipk1c, Fam72a, Sack1d, Ciao2a, Ciao2b, Fanca, Fastkd2, Fat1, Fbl, Fbn1, Fbxo42, Fcer1g, Fcgr1a, Fdps, Fdx1, Fem1b, Fen1, Fermt2, Fez2, Fgf5, Fhl2, Fhod1, Filip1, Filip1l, Fkbp11, Fkbp1a (PMID 30047161)
- Flt1, Foxd4, Foxf1, Foxi2, Foxk2, Fpgs, Frmd4a, Fstl1, Ftsj3, Fuca1, Fuca2, Furin, Fxyd2, Fxyd5, Fyn, Fzd1, G6pc3, Gale, Galk1, Galk2, Galnt1, Gars1, Gatad1, Gatad2a, Gatm, Gba1, Gbp2, Gclc, Gcnt2, Gcnt3, Gcsh, Gdi1, Gemin6, Gfm1, Gfra3, Ggcx, Gins4, Git1, Gja5, Gjb2, Glb1, Glg1, Gli2, Glod5, Glrx, Glrx2, Glrx3, Gltp, Glud1, Gmcl1, Gmds, Gmfb, Gmfg, Gmnn, Gmppa, Gmppb, Gnai2, Gnai3, Gnat1, Gnb1, Gng7, Gng8, Gorasp2, Gp9, Gpaa1, Gpatch11, Gpihbp1, Gpr176, Gpr4, Gpsm2, Gpx1, Gpx7, Gramd1b, Grem1, Grhl1, Grhpr, Grina, Grn, Haspin, Gsta3, Gtf2b, Guca1a, Gucy1a1, Gucy1b2, Gusb, H2az1, H2bc14, H3c1, H4c1, Hat1, Haus4, Hbz, Hccs, Hdac1, Hdac3, Hdac6, Hdgfl2, Hdgfl3, Hells, Heph, Hes7, Hexa, Higd1b, Hint1, Hist1h4a, Hmgb1, Hmgcl, Hmgcr, Hmx1, Jpt1, Jpt2, Hnrnpab, Hnrnpf, Hpdl, Hprt1, Hps1, Hras, Hsd11b2, Hsp90b1, Hspa4, Hspbp1, Hspd1, Hspe1, Htatip2, Htra1, Hyal1, Hyal2, Icam2, Id1, Idh2, Ier3, Ifi30, Ifit2, Ift122, Ift20, Igf2r, Igfbp7, Il18bp, Il2rb, Il2rg, Il34, Immt, Impa1, Impa2, Inmt, Inpp4a, Inpp5d, Ints10, Ints2, Ints7 (PMID 30047161)
- Ipo7, Iqgap1, Irf5, Isca1, Isca2, Isoc1, Itga4, Itga5, Itga9, Itgb1, Itih3, Itm2b, Itpa, Itpripl2, Jagn1, Jmjd7, Jtb, Kat5, Kcne3, Kcnj16, Kcnk1, Kcnk13, Kctd10, Kctd3, Kctd5, Kctd6, Kdelr3, Kdr, Kif15, Kif18a, Kif20a, Kif20b, Kif5b, Kitlg, Klc2, Klf16, Klhdc7a, Kpna1, Kpnb1, Krcc1, Kremen1, Krt18, Krt76, Krt8, Krtcap2, Lad1, Lama4, Lama5, Lamb1, Lancl2, Lbp, Ldha, Ldlrad4, Letm1, Lgals8, Lhb, Lilra5, Limk1, Lims1, Litaf, Lix1l, Lmna, Loxl1, Loxl2, Lrba, Lrp10, Lrp5, Lrp6, Lrpprc, Lrrc10b, Lrrc32, Lrrc42, Lrrc59, Lrrc8c, Lrrfip1, Lsm2, Lsm3, Lsm4, Ltbp2, Lxn, Ly6al, Ly96, Lyar, Lyc2, M6pr, Macroh2a1, Mad1l1, Mad2l1, Maff, Magoh, Mall, Mamdc4, Man2a1, Map2k1, Map2k2, Map4, Map7d1, Mapk3, Mapre1, Marcksl1, Mark1, Mars2, Mcam, Mcfd2, Mcm10, Mcm2, Mcm4, Mcm5, Mcm6, Mcts2, Mdh1, Mdh2, Mef2d, Meox1, Mest, Mfap5, Mfge8, Mfsd2a, Slc61a1, Mgat2, Mgmt, Mgst3, Micall2, Mid1ip1, Midn, Mif, Mindy4, Minpp1, Mipep, Mis18a, Mk1, Mllt3, Mlx, Mmp15, Mmp23, Mms22l, Morf4l2, Mpc1, Mpv17l2, Mpzl1, Mrpl10, Mrpl11, Mrpl12, Mrpl13, Mrpl14, Mrpl19, Mrpl22, Mrpl23, Mrpl24, Mrpl27 (PMID 30047161)

Compound: Methimazole (MeSH D008713)
